STAG3
Organism: Homo sapiens
Identifier: Q9UJ98
Protein name: Cohesin subunit SA-3

Regulation collected from pathway and interaction resources:
1. E2F6 (Transcription factor E2F6) represses transcription of STAG3 [ExTRI, NTNU.Curated; PMID 16236716, 23880518]
2. Small molecules without a cited paper, each acts on STAG3: 42611257 [CancerDrugsDB]

Intercellular roles and location: ecm, intracellular